Vesicle pools and endocytic pathways at rodent hippocampal synapses
Synaptic Vesicle Endocytosis in Different Model Systems. Quan Gan, et al. Front Cell Neurosci. 2018;12:171. PMC6031744, Figure 7

Vesicle pools and endocytic pathways at rodent hippocampal synapses. A conventional small synapse in the hippocampus contains a single active zone, at which about 10 vesicles are docked. These vesicles are in the RRP. An additional 16 vesicles are in the recycling pool, while ~240 are in the reserve pool. Synaptic vesicle recycling occurs on a timescale of 7–10 s at physiological temperatures as measured by optical imaging. This time constant matches the time constant for regeneration of synaptic vesicles through ultrafast endocytosis and subsequent endosomal sorting, but traditionally this pathway is thought to be operated by clathrin-mediated endocytosis. Activity bulk endocytosis occurs in response to intense stimulation and is completed over several minutes. Kiss-and-run has also been proposed but is still debated.
